Proteasomal Pup-dependent pathway in Paenarthrobacter aurescens (strain TC1)

Class: Protein degradation

Member: Proteasome-associated ATPase, gene arc (AAur_2174), UniProt A1R6Q4
  Function: ATPase which is responsible for recognizing, binding, unfolding and translocation of pupylated proteins into the bacterial 20S proteasome core particle. May be essential for opening the gate of the 20S proteasome via an interaction with its C-terminus, thereby allowing substrate entry and access to the site of proteolysis. Thus, the C-termini of the proteasomal ATPase may function like a 'key in a lock' to induce gate opening and therefore regulate proteolysis.
  Evidence for the pathway: by sequence model
Member: Pup--protein ligase, gene pafA (AAur_2179), UniProt A1R6Q9, EC 6.3.1.19
  ATP + [prokaryotic ubiquitin-like protein]-L-glutamate + [protein]-L-lysine = ADP + phosphate + N(6)-([prokaryotic ubiquitin-like protein]-gamma-L-glutamyl)-[protein]-L-lysine.
  Evidence for the pathway: by sequence model
Member: Proteasome subunit alpha, gene prcA (AAur_2178), UniProt A1R6Q8
  Regulation: The formation of the proteasomal ATPase ARC-20S proteasome complex, likely via the docking of the C-termini of ARC into the intersubunit pockets in the alpha-rings, may trigger opening of the gate for substrate entry. Interconversion between the open-gate and close-gate conformations leads to a dynamic regulation of the 20S proteasome proteolysis activity.
  Location: Cytoplasm
  Function: Component of the proteasome core, a large protease complex with broad specificity involved in protein degradation.
  Evidence for the pathway: by sequence model
Member: Proteasome subunit beta, gene prcB (AAur_2177), UniProt A1R6Q7, EC 3.4.25.1
  Cleavage of peptide bonds with very broad specificity.
  Regulation: The formation of the proteasomal ATPase ARC-20S proteasome complex, likely via the docking of the C-termini of ARC into the intersubunit pockets in the alpha-rings, may trigger opening of the gate for substrate entry. Interconversion between the open-gate and close-gate conformations leads to a dynamic regulation of the 20S proteasome proteolysis activity.
  Location: Cytoplasm
  Function: Component of the proteasome core, a large protease complex with broad specificity involved in protein degradation.
  Evidence for the pathway: by sequence model
Member: Prokaryotic ubiquitin-like protein Pup, gene pup (AAur_2176.1), UniProt P0CG90
  Function: Protein modifier that is covalently attached to lysine residues of substrate proteins, thereby targeting them for proteasomal degradation. The tagging system is termed pupylation (By similarity).
